Organism: Saccharomyces cerevisiae S288C
Source: Gene Ontology annotations (SGD)

Activated targets (2):
- ARO9 (S000001179), aromatic-amino-acid:2-oxoglutarate transaminase: target of positive regulation of transcription by RNA polymerase II, mutant phenotype, PMID 10207060
- ARO10 (S000002788), phenylpyruvate decarboxylase ARO10: target of positive regulation of transcription by RNA polymerase II, mutant phenotype, PMID 10207060

Regulon: ARO80 regulon
Regulator gene: S000002829, Aro80p
